SLC1A5 (Homo sapiens): relations recorded in HumanCyc
Pathway Commons derived these pairs by rule from the database's reactions. Any PMIDs belong to those reactions, and may not test the pair.

SLC1A5 catalyses a step that follows the step catalysed by ATP1A1 [PMID 8702519, 8833915, 9159180, 10456317, 14530974]; ATP1A2 [PMID 8702519, 8833915, 9159180, 10456317, 14530974]; ATP1A3 [PMID 8702519, 8833915, 9159180, 10456317, 14530974]; ATP1A4 [PMID 8702519, 8833915, 9159180, 10456317, 14530974]; ATP1B1 [PMID 8702519, 8833915, 9159180, 10456317, 14530974]; ATP1B2 [PMID 8702519, 8833915, 9159180, 10456317, 14530974]; ATP1B3 [PMID 8702519, 8833915, 9159180, 10456317, 14530974]; FXYD2 [PMID 8702519]; NKAIN1 [PMID 8702519]; NKAIN2 [PMID 8702519]; NKAIN3 [PMID 8702519]; NKAIN4 [PMID 8702519]; SLC24A2 [PMID 8702519, 9478004, 10484410, 10662833, 11294880, 12379639 and 2 more]; SLC24A3 [PMID 8702519, 9478004, 10484410, 10662833, 11294880, 12379639 and 2 more]; SLC24A4 [PMID 8702519]; SLC24A5 [PMID 8702519]; SLC8A1 [PMID 8702519]; SLC8A2 [PMID 2484986, 8702519, 12406570, 14530974].
SLC1A5 catalyses a step that precedes the step catalysed by ATP1A1 [PMID 8702519, 8833915, 9159180, 10456317, 14530974]; ATP1A2 [PMID 8702519, 8833915, 9159180, 10456317, 14530974]; ATP1A3 [PMID 8702519, 8833915, 9159180, 10456317, 14530974]; ATP1A4 [PMID 8702519, 8833915, 9159180, 10456317, 14530974]; ATP1B1 [PMID 8702519, 8833915, 9159180, 10456317, 14530974]; ATP1B2 [PMID 8702519, 8833915, 9159180, 10456317, 14530974]; ATP1B3 [PMID 8702519, 8833915, 9159180, 10456317, 14530974]; FXYD2 [PMID 8702519]; NKAIN1 [PMID 8702519]; NKAIN2 [PMID 8702519]; NKAIN3 [PMID 8702519]; NKAIN4 [PMID 8702519]; SLC24A2 [PMID 8702519, 9478004, 10484410, 10662833, 11294880, 12379639 and 2 more]; SLC24A3 [PMID 8702519, 9478004, 10484410, 10662833, 11294880, 12379639 and 2 more]; SLC24A4 [PMID 8702519]; SLC24A5 [PMID 8702519]; SLC8A1 [PMID 8702519]; SLC8A2 [PMID 2484986, 8702519, 12406570, 14530974].
SLC1A5 controls transport of the chemical L-alanine zwitterion [PMID 8702519, 10698697]; L-glutamine zwitterion [PMID 8702519, 10698697]; L-leucine zwitterion [PMID 8702519]; L-proline zwitterion [PMID 8702519]; L-serine zwitterion [PMID 8702519]; glycine zwitterion [PMID 8702519]; sodium(1+) [PMID 8702519, 10698697].